withaferin A
Homo sapiens, Comparative Toxicogenomics Database, MeSH C009684

Withaferin A results in decreased expression of protein:
- CDH2, MMP2, MMP9 (PMID 39613173)
- DNMT1, HDAC1, MECP2 (PMID 23593078)
- G6PC1, SERPINA6, TAT (PMID 37467946)
- BCL2, BCL2L11 (PMID 20438634)
- CDKN2AIP (PMID 22973447)
- CLDN1 (PMID 33665778)
- VEGFA (PMID 25236891)

Withaferin A results in decreased expression of mRNA:
- CLDN1, EDIL3, KRT13, TMT1A (PMID 33665778)
- DNMT1, DNMT3A, DNMT3B (PMID 23593078)
- TUBA1A, TUBB (PMID 24297176)

Withaferin A results in increased expression of protein:
- ATF4, DDIT3, DDIT4, XBP1 (PMID 21266191)
- CDH1 (PMID 39613173)
- MCL1 (PMID 24019090)

Withaferin A results in increased expression of mRNA:
- FOSL1, NT5E, SLCO4A1 (PMID 33665778)
- CDKN1A, TP53 (PMID 22973447)

Withaferin A results in increased phosphorylation of protein:
- MAPK1, MAPK3 (PMID 24019090)
- EIF2A (PMID 21266191)
- MAPK8 (PMID 21964475)
- VIM (PMID 39613173)

Withaferin A binds to protein:
- CDKN1A, HSPA9, NFE2L2, TP53 (PMID 22973447)

Withaferin A results in increased activity of protein:
- HSF1 (PMID 34170685)

Withaferin A results in increased cleavage of protein:
- PARP1 (PMID 20438634)

Withaferin A results in increased splicing of mRNA:
- XBP1 (PMID 21266191)

Interactions in context:
- withaferin A inhibits the reaction [[ABCB1 protein results in decreased susceptibility to Doxorubicin] promotes the reaction [Tetradecanoylphorbol Acetate results in increased expression of ABCB1 mRNA]] (PMID 20438634, 20438634)
- withaferin A inhibits the reaction [IL1B protein promotes the reaction [ADAM17 protein results in increased cleavage of PROCR protein]] (PMID 24632454)
- withaferin A inhibits the reaction [Tetradecanoylphorbol Acetate promotes the reaction [ADAM17 protein results in increased cleavage of PROCR protein]] (PMID 24632454)
- withaferin A inhibits the reaction [Tetradecanoylphorbol Acetate results in increased expression of and results in increased activity of ADAM17 protein] (PMID 24632454)
- withaferin A inhibits the reaction [TNF protein promotes the reaction [ADAM17 protein results in increased cleavage of PROCR protein]] (PMID 24632454)
- Acetylcysteine inhibits the reaction [withaferin A results in increased expression of ATF4 protein] (PMID 21266191)
- withaferin A results in decreased expression of and results in decreased phosphorylation of BAD protein (PMID 20438634)
- withaferin A inhibits the reaction [Tetradecanoylphorbol Acetate results in increased expression of BCL2A1 mRNA] (PMID 20438634)
- withaferin A inhibits the reaction [Tetradecanoylphorbol Acetate results in increased expression of CCL2 mRNA] (PMID 20438634)
- withaferin A inhibits the reaction [Tetradecanoylphorbol Acetate results in increased expression of CCND1 mRNA] (PMID 20438634)
- VIM protein mutant form inhibits the reaction [withaferin A results in increased expression of CDH1 protein] (PMID 39613173)
- VIM protein mutant form inhibits the reaction [withaferin A results in decreased expression of CDH2 protein] (PMID 39613173)
- withaferin A results in increased expression of and affects the localization of CDKN1A protein (PMID 22973447)
- CLDN1 protein results in decreased susceptibility to withaferin A (PMID 33665778)
- withaferin A inhibits the reaction [Tetradecanoylphorbol Acetate results in increased expression of CXCL8 mRNA] (PMID 20438634)
- Acetylcysteine inhibits the reaction [withaferin A results in increased expression of DDIT3 protein] (PMID 21266191)
- DDIT3 mRNA affects the susceptibility to withaferin A (PMID 21266191)
- Acetylcysteine inhibits the reaction [withaferin A results in increased expression of DDIT4 protein] (PMID 21266191)
- [withanone co-treated with withaferin A] results in decreased expression of EZR protein (PMID 25236891)
- withaferin A binds to and affects the localization of GSR protein (PMID 37467946)
- withaferin A binds to and results in decreased activity of HNRNPK protein (PMID 25236891)
- [withanone co-treated with withaferin A] results in decreased expression of HNRNPK protein (PMID 25236891)
- withaferin A inhibits the reaction [HSPA9 protein binds to TP53 protein] (PMID 22973447)
- [withaferin A inhibits the reaction [HSPA9 protein binds to TP53 protein]] which affects the localization of and results in increased activity of TP53 protein (PMID 22973447)
- [withanone co-treated with withaferin A] results in decreased expression of HSPA9 protein (PMID 25236891)
- withaferin A inhibits the reaction [Lipopolysaccharides results in increased secretion of IL1B protein] (PMID 37467946)
- withaferin A inhibits the reaction [Tetradecanoylphorbol Acetate results in increased expression of IL6 mRNA] (PMID 20438634)
- withaferin A inhibits the reaction [Tetradecanoylphorbol Acetate results in increased secretion of IL6 protein] (PMID 20438634)
- 2-(2-amino-3-methoxyphenyl)-4H-1-benzopyran-4-one inhibits the reaction [withaferin A results in increased phosphorylation of MAPK1 protein] (PMID 24019090)
- Acetylcysteine inhibits the reaction [withaferin A results in increased phosphorylation of MAPK1 protein] (PMID 24019090)
- SOD2 protein inhibits the reaction [withaferin A results in increased phosphorylation of MAPK1 protein] (PMID 24019090)
- withaferin A inhibits the reaction [Tetradecanoylphorbol Acetate results in increased phosphorylation of MAPK1 protein] (PMID 24632454)
- [withanone co-treated with withaferin A] results in decreased expression of MAPK1 protein (PMID 25236891)
- 2-(2-amino-3-methoxyphenyl)-4H-1-benzopyran-4-one inhibits the reaction [withaferin A results in increased phosphorylation of MAPK3 protein] (PMID 24019090)
- Acetylcysteine inhibits the reaction [withaferin A results in increased phosphorylation of MAPK3 protein] (PMID 24019090)
- SOD2 protein inhibits the reaction [withaferin A results in increased phosphorylation of MAPK3 protein] (PMID 24019090)
- withaferin A inhibits the reaction [Tetradecanoylphorbol Acetate results in increased phosphorylation of MAPK3 protein] (PMID 24632454)
- [withanone co-treated with withaferin A] results in decreased expression of MAPK3 protein (PMID 25236891)
- MCL1 mutant form promotes the reaction [withaferin A results in increased cleavage of PARP1 protein] (PMID 24019090)
- VIM protein mutant form inhibits the reaction [withaferin A results in decreased expression of MMP2 protein] (PMID 39613173)
- [withanone co-treated with withaferin A] results in decreased expression of MMP2 protein (PMID 25236891)
- VIM protein mutant form inhibits the reaction [withaferin A results in decreased expression of MMP9 protein] (PMID 39613173)
- withaferin A inhibits the reaction [NEDD9 protein binds to VIM protein] (PMID 39613173)
- [withaferin A results in increased phosphorylation of VIM protein] inhibits the reaction [NEDD9 protein binds to VIM protein] (PMID 39613173)
- withaferin A inhibits the reaction [Tetradecanoylphorbol Acetate results in increased degradation of NFKBIA protein] (PMID 20438634)
- Dithiothreitol inhibits the reaction [withaferin A results in increased cleavage of PARP1 protein] (PMID 20438634)
- withaferin A inhibits the reaction [Tetradecanoylphorbol Acetate results in increased phosphorylation of RELA protein] (PMID 20438634)
- withaferin A inhibits the reaction [Lipopolysaccharides results in increased secretion of TNF protein] (PMID 37467946)
- withaferin A inhibits the reaction [Tetradecanoylphorbol Acetate results in increased expression of TNFAIP3 mRNA] (PMID 20438634)
- withaferin A inhibits the reaction [Tetradecanoylphorbol Acetate results in increased expression of VEGFA mRNA] (PMID 20438634)
- [withanone co-treated with withaferin A] results in decreased secretion of VEGFA protein (PMID 25236891)

Effects on cell and tissue processes:
- 2-(2-amino-3-methoxyphenyl)-4H-1-benzopyran-4-one promotes the reaction [withaferin A results in increased apoptotic DNA fragmentation], in MCF-7 Cells (PMID 24019090)
- 4-(4-fluorophenyl)-2-(4-hydroxyphenyl)-5-(4-pyridyl)imidazole promotes the reaction [withaferin A results in increased apoptotic DNA fragmentation], in MCF-7 Cells (PMID 24019090)
- MCL1 mutant form promotes the reaction [withaferin A results in increased apoptotic DNA fragmentation], in MCF-7 Cells (PMID 24019090)
- MCL1 mutant form promotes the reaction [withaferin A results in increased apoptotic DNA fragmentation], in Breast, Cell Line, Tumor (PMID 24019090)
- pyrazolanthrone inhibits the reaction [withaferin A results in increased apoptotic DNA fragmentation], in MCF-7 Cells (PMID 24019090)
- withaferin A results in increased apoptotic DNA fragmentation, in MCF-7 Cells (PMID 24019090)
- withaferin A results in increased apoptotic DNA fragmentation, in Breast, Cell Line, Tumor (PMID 24019090)
- Acetylcysteine inhibits the reaction [withaferin A results in increased apoptotic process], in MCF-7 Cells (PMID 24019090)
- SOD2 protein inhibits the reaction [withaferin A results in increased apoptotic process], in MCF-7 Cells (PMID 24019090)
- VIM protein mutant form inhibits the reaction [withaferin A results in increased apoptotic process], in Skin, Cell Line, Tumor (PMID 39613173)
- withaferin A results in increased apoptotic process, in MCF-7 Cells (PMID 24019090)
- withaferin A results in increased apoptotic process, in K562 Cells (PMID 20438634)
- withaferin A results in increased apoptotic process, in Skin, Cell Line, Tumor (PMID 39613173)
- VIM protein mutant form inhibits the reaction [withaferin A results in decreased cell chemotaxis], in Skin, Cell Line, Tumor (PMID 39613173)
- withaferin A results in decreased cell chemotaxis, in Skin, Cell Line, Tumor (PMID 39613173)
- [ABCB1 protein results in decreased susceptibility to Doxorubicin] affects the reaction [withaferin A results in increased cell death], in K562 Cells (PMID 20438634)
- withaferin A results in increased cell death, in K562 Cells (PMID 20438634)
- CLDN1 protein inhibits the reaction [withaferin A results in decreased cell migration], in Mouth, Cell Line, Tumor (PMID 33665778)
- VIM protein mutant form inhibits the reaction [withaferin A results in decreased cell migration], in Skin, Cell Line, Tumor (PMID 39613173)
- withaferin A results in decreased cell migration, in Mouth, Cell Line, Tumor (PMID 33665778)
- withaferin A results in decreased cell migration, in Skin, Cell Line, Tumor (PMID 39613173)
- VIM protein mutant form inhibits the reaction [withaferin A results in decreased cell population proliferation], in Skin, Cell Line, Tumor (PMID 39613173)
- withaferin A results in decreased cell population proliferation, in Breast, Cell Line, Tumor (PMID 24297176)
- withaferin A results in decreased cell population proliferation, in Skin, Cell Line, Tumor (PMID 39613173)
- withaferin A results in decreased cellular metabolic process, in HeLa Cells (PMID 37467946)
- withaferin A results in decreased cellular metabolic process, in Hep G2 Cells (PMID 37467946)
- withaferin A results in decreased cellular metabolic process, in U937 Cells, Macrophages (PMID 37467946)
- withaferin A inhibits the reaction [[Tetradecanoylphorbol Acetate co-treated with RELA protein co-treated with NFKB1 protein] results in increased DNA binding], in K562 Cells (PMID 20438634)
- withaferin A inhibits the reaction [[Tetradecanoylphorbol Acetate co-treated with RELA protein co-treated with RELA protein] results in increased DNA binding], in K562 Cells (PMID 20438634)
- withaferin A inhibits the reaction [[Tetradecanoylphorbol Acetate results in increased activity of NFE2L2 protein] which results in increased DNA binding], in K562 Cells (PMID 20438634)
- VIM protein mutant form inhibits the reaction [withaferin A inhibits the reaction [TGFB1 protein results in increased epithelial to mesenchymal transition]], in Skin, Cell Line, Tumor (PMID 39613173)
- withaferin A inhibits the reaction [TGFB1 protein results in increased epithelial to mesenchymal transition], in Skin, Cell Line, Tumor (PMID 39613173)
- withaferin A results in decreased mitotic spindle organization, in Breast, Cell Line, Tumor (PMID 24297176)
- [withanone co-treated with withaferin A] results in increased negative regulation of blood vessel endothelial cell migration, in Human Umbilical Vein Endothelial Cells (PMID 25236891)
- [withanone co-treated with withaferin A] results in increased negative regulation of cell migration, in Cell Line, Tumor (PMID 25236891)
- [withanone co-treated with withaferin A] results in increased negative regulation of cell population proliferation, in Cell Line, Tumor (PMID 25236891)
- withaferin A results in increased negative regulation of mitotic cell cycle, in Breast, Cell Line, Tumor (PMID 24297176)
- withaferin A results in increased positive regulation of apoptotic process, in Cell Line, Tumor (PMID 22973447)
- withaferin A results in increased positive regulation of cell death, in Cell Line, Tumor (PMID 22973447)
- withaferin A results in increased positive regulation of cell death, in Fibroblasts, Cell Line (PMID 22973447)
- withaferin A inhibits the reaction [Tetradecanoylphorbol Acetate results in increased positive regulation of ERK1 and ERK2 cascade], in Cells, Cultured (PMID 24632454)
- withaferin A inhibits the reaction [Tetradecanoylphorbol Acetate results in increased positive regulation of JNK cascade], in Cells, Cultured (PMID 24632454)
- withaferin A inhibits the reaction [Tetradecanoylphorbol Acetate results in increased positive regulation of p38MAPK cascade], in Cells, Cultured (PMID 24632454)
- withaferin A affects protein import into nucleus, in HeLa Cells (PMID 37467946)
- [withaferin A affects protein import into nucleus] which results in increased import of GSR protein, in HeLa Cells (PMID 37467946)
